# DNA polymerase epsilon subunit 3 (gene POLE3, UniProt Q3SZN5, BMDBP01118)

Organism: Bos taurus
Type: enzyme
General function: Chromatin structure and dynamics
Specific function: Forms a complex with DNA polymerase epsilon subunit CHRAC1 and binds naked DNA, which is then incorporated into chromatin, aided by the nucleosome-remodeling activity of ISWI/SNF2H and ACF1.

## Associated metabolites
Pyrophosphate